A biochemical reaction

Equation
(25R)-3-Oxocholest-4-en-26-oyl-CoA <=> (25S)-3-Oxocholest-4-en-26-oyl-CoA

Compounds
(25S)-3-Oxocholest-4-en-26-oyl-CoA (C20840, C48H76N7O18P3S)
(25R)-3-Oxocholest-4-en-26-oyl-CoA (C23011)

The reaction described above: 2-methylacyl-CoA 2-epimerase
KEGG reaction R13462

Enzymes
alpha-methylacyl-CoA racemase (EC 5.1.99.4)

Orthologs
alpha-methylacyl-CoA racemase (AMACR, mcr, K01796): human AMACR
